Organism: Pseudomonas aeruginosa PAO1
Location: Cytoplasmic Membrane
Specific function: sigma factor antagonist activity

Protein: probable transmembrane sensor (PA1301)